# Hfq regulon

Organism: Escherichia coli K-12 MG1655
Source: RegulonDB 14.5
Regulator type: regulator
Targets: 3 genes (1 activated, 2 repressed, 0 both)
Sequences: binding site in capitals, flanks in lower case

Regulated transcription units and genes:
- manX: manX, mannose-specific PTS enzyme IIAB component
    repressor, site ggtgttaacgATAATAaaggaggtag at -16.5 from the first gene; confirmed evidence (binding of purified proteins; inferred from direct assay; site mutation). PMID 29294046
- ptsN: ptsN, phosphotransferase system enzyme IIA(Ntr)
    repressor; weak evidence (inferred from expression pattern). PMID 38770591
- hpf: hpf, ribosome hibernation-promoting factor
    activator; weak evidence (inferred from expression pattern). PMID 38770591
